# AMCC
KEGG compound C11490
Also called: N-Acetyl-S-(N-methylcarbamoyl)cysteine

Properties:
- Formula: C7H12N2O4S
- Exact mass: 220.0518
- Mol weight: 220.2462

Cross-references:
- CAS: 103974-29-4
- PubChem: 13660
- ChEBI: 2355
- NIKKAJI: J418.958B
